Caption: Changes in key metabolites mapped to metabolic pathways between CK vs. HP. The blue color indicates that metabolite content is significantly downregulated, and the red color indicates that the metabolite content is significantly upregulated
Paper: Nontargeted metabolomics analysis to unravel the anti-biofilm mechanism of Citrocin on Listeria monocytogenes. Liyao Wang, et al. Microbiol Spectr. 2025 Jul;13(7). PMC12211082, F5
Pathway figure: Changes in key metabolites mapped to metabolic pathways between CK vs
